NARS1 (Homo sapiens): relations recorded in PathBank
These relations were computed from reaction records, so a cited paper may support only one of the underlying steps.

NARS1 catalyses a step that follows the step catalysed by AARS1; AARS2; ACSS1; ACSS2; AMPD1; APRT; CARS1; EARS2; ENPP1; EPRS1; FARSA; FARSB; GARS1; GMPS; HARS1; HARS2; IARS1; KARS1; LARS1; MARS1; NADSYN1; NUDT5; PDE4D; PRPS1L1; QARS1.
NARS1 catalyses a step that follows the step catalysed by RARS1; RARS2; SARS1; SEPHS2; TARS1; TPK1; VARS1; WARS1; WARS2; YARS1.
NARS1 catalyses a step that precedes the step catalysed by AK1; AMPD1 [PMID 1429593, 9421509, 9857047]; APRT; ENPP1; EPRS1; PRPS1L1; SEPHS2.